Ercc1 (MGI:MGI:95412)
Organism: Mus musculus
Type: Gene Ontology causal activity model

Annotated activities:
- Ercc1 has TFIID-class transcription factor complex binding [direct assay: PMID 22323595]
- Ercc1 acts causally upstream of or within positive regulation of transcription initiation by RNA polymerase II (occurs in liver) [mutant phenotype: PMID 22323595]
- Ercc1 acts causally upstream of or within cell population proliferation (acts on population of myeloid lineage restricted progenitor cell) [mutant phenotype: PMID 15692571]
- Ercc1 acts causally upstream of or within cell development (occurs in hepatocyte; occurs in liver parenchyma) [mutant phenotype: PMID 10834928]
- Ercc1 acts causally upstream of or within isotype switching (occurs in B cell; occurs in spleen) [mutant phenotype: PMID 15280420]
- Ercc1 acts causally upstream of or within DNA damage response (occurs in totipotent stem cell) [mutant phenotype: PMID 15979950]
- Ercc1 acts causally upstream of or within double-strand break repair (occurs in fibroblast) [mutant phenotype: PMID 15199134]
- Ercc1 acts causally upstream of or within DNA recombination [sequence orthology: GO_REF:0000008]
- Ercc1 acts causally upstream of or within DNA damage response (occurs in fibroblast) [mutant phenotype: PMID 9197240]
- Ercc1 acts causally upstream of or within response to X-ray [mutant phenotype: PMID 15979950]
- Ercc1 acts causally upstream of or within determination of adult lifespan [mutant phenotype: PMID 17183314]
- Ercc1 acts causally upstream of or within oogenesis (occurs in ovary) [mutant phenotype: PMID 12466203]
- Ercc1 acts causally upstream of or within post-embryonic hemopoiesis [mutant phenotype: PMID 15692571]
- Ercc1 acts causally upstream of or within nucleotide-excision repair (occurs in fibroblast) [mutant phenotype: PMID 8275084]
- Ercc1 acts causally upstream of or within cell population proliferation (acts on population of granulocyte monocyte progenitor cell) [mutant phenotype: PMID 15692571]
- Ercc1 acts causally upstream of or within DNA recombination (occurs in epiblast cell) [mutant phenotype: PMID 11707424]
- Ercc1 acts causally upstream of or within cell population proliferation (acts on population of erythroid progenitor cell) [mutant phenotype: PMID 15692571]
- Ercc1 acts causally upstream of or within spermatogenesis (occurs in testis) [mutant phenotype: PMID 12466203]
- Ercc1 acts causally upstream of or within germ cell development (occurs in testis; results in development of male germ cell) [mutant phenotype: PMID 17912366]
- Ercc1 acts causally upstream of or within multicellular organism growth [mutant phenotype: PMID 22323595]
- Ercc1 acts causally upstream of or within DNA damage response (occurs in erythroid progenitor cell) [mutant phenotype: PMID 15692571]
- Ercc1 acts causally upstream of or within pyrimidine dimer repair by nucleotide-excision repair (occurs in epiblast cell) [mutant phenotype: PMID 10454634]
- Ercc1 acts causally upstream of or within syncytium formation by mitosis without cytokinesis [mutant phenotype: PMID 10834928]
- Ercc1 acts causally upstream of or within double-strand break repair (occurs in spermatocyte) [mutant phenotype: PMID 17912366]
- Ercc1 acts causally upstream of or within DNA repair (occurs in male germ cell; occurs in testis) [mutant phenotype: PMID 12466203]
- Ercc1 acts causally upstream of or within UV protection [mutant phenotype: PMID 16682947]
- Ercc1 acts causally upstream of or within replicative senescence (occurs in fibroblast) [mutant phenotype: PMID 9197240]
- Ercc1 acts causally upstream of or within male gonad development (results in development of seminiferous tubule) [mutant phenotype: PMID 17912366]
- Ercc1 acts causally upstream of or within not double-strand break repair (occurs in epiblast cell) [mutant phenotype: PMID 11707424]
- Ercc1 acts causally upstream of or within interstrand cross-link repair (occurs in fibroblast) [mutant phenotype: PMID 23637614]
- Ercc1 acts causally upstream of or within insulin-like growth factor receptor signaling pathway [mutant phenotype: PMID 17183314]
- Ercc1 acts causally upstream of or within DNA repair [sequence orthology: PMID 25538220]
- Ercc1 acts causally upstream of or within nucleotide-excision repair [sequence orthology: PMID 3290851]
- Ercc1 acts causally upstream of or within cell development (occurs in binucleate cell; occurs in liver parenchyma) [mutant phenotype: PMID 10834928]
- Ercc1 acts causally upstream of or within chromosome organization (occurs in fibroblast) [mutant phenotype: PMID 15199134]
- Ercc1 acts causally upstream of or within DNA damage response (occurs in epiblast cell) [mutant phenotype: PMID 11707424]
- Ercc1 has promoter-specific chromatin binding; occurs in liver [direct assay: PMID 22323595]
- Ercc1 has protein binding; input Tbp; occurs in liver; occurs in nucleus [physical interaction: PMID 22323595]
- Ercc1 has protein binding; input Taf12; occurs in liver; occurs in nucleus [physical interaction: PMID 22323595]
- Ercc1 has protein binding; input Taf7; occurs in liver; occurs in nucleus [physical interaction: PMID 22323595]
- Ercc1 has protein binding; input Usp45 [physical interaction: PMID 25538220]
- Ercc1 has protein binding; input Taf10; occurs in liver; occurs in nucleus [physical interaction: PMID 22323595]
- Ercc1 has protein binding; input Taf6; occurs in liver; occurs in nucleus [physical interaction: PMID 22323595]
Other statements:
- Ercc1 (part of nucleotide-excision repair complex) [sequence orthology: PMID 3290851]